Anticancer effect of ursolic acid via mitochondria-dependent pathways
Anticancer effect of ursolic acid via mitochondria-dependent pathways. Xue-Min Feng, et al. Oncol Lett. 2019 Jun;17(6):4761-4767. PMC6507317, Figure 2

Schematic presentation of the antiproliferative effect of the UA targeting the mitochondrial pathway in cancer cells, including the associated metabolic enzymes, the promotion of ROS production and accumulation in mitochondria under stress conditions, destabilization of mitochondrial membrane potential and activation of the p53 pathway to decrease proliferation or promote apoptosis. G2, gap 2; M, mitosis; G-6-P, glucose 6-phosphate; HK2, hexokinase 2; Bcl-2, B-cell lymphoma 2; VDAC, voltage dependent anion channel; ANT, adenine nucleus translocator; ATP, adenosine triphosphate; ROS, reactive oxygen species; C, cytochrome C; TCA, tricarboxylic acid; ∆Ψm, membrane potential.
